# SSU72
Type: protein
Organism: Homo sapiens
Identifier: Q9NP77
Protein name: RNA polymerase II subunit A C-terminal domain phosphatase SSU72

Targets:
SSU72 up-regulates the activity of POLR2A by dephosphorylation at Ser1616, Ser1735, Ser1619, Ser1623, Ser1717, Ser1763, Ser1651, Ser1738, Ser1787, Ser1668, Ser1644, Ser1654, Ser1696, Ser1672, Ser1721, Ser1714, Ser1626, Ser1784, Ser1647, Ser1766, Ser1693, Ser1675, Ser1724, Ser1665. PMID 15125841
SSU72 up-regulates the activity of STAG2 by dephosphorylation at Ser1224. PMID 20818333